*Valine, leucine, and isoleucine degradation in Trypanosoma cruzi Dm28c
Subsystem of iIS312_Amastigote, a genome-scale metabolic model of Trypanosoma cruzi Dm28c. It holds 7 reactions and 8 genes.

1. Acetyl-CoA C-acyltransferase (ACACT10m), EC 2.3.1.9, 2.3.1.16
   2-Methyl-3-acetoacetyl-CoA + Coenzyme A => Acetyl-CoA + Propanoyl-CoA  (mitochondria)
   Genes: TCDM_04889 or TCDM_08701

2. 3-methyl-2-oxobutanoate dehydrogenase (2-methylpropanoyl-transferring). (ODHmi)
   4-Methyl-2-oxopentanoate + H+ + Lipoamide C8H15NOS2 => S 3 Methylbutanoyl dihydrolipoamide + CO2  (mitochondria)
   Genes: TCDM_03721 and TCDM_04186

3. S-(3-Methylbutanoyl)-dihydrolipoamide (3MBTm)
   S 3 Methylbutanoyl dihydrolipoamide + Coenzyme A => Dihydrolipoamide C8H17NOS2 + Isovaleryl-CoA  (mitochondria)
   Genes: TCDM_07278

4. Isovaleryl-coa dehydrogenase (ACOAD8m), EC 1.3.99.10, 1.3.8.7, 1.3.8.4
   Flavin adenine dinucleotide oxidized + Isovaleryl-CoA => 3-Methylbut-2-enoyl-CoA + Flavin adenine dinucleotide reduced  (mitochondria)
   Genes: TCDM_08009

5. Methylcrotonoyl-CoA carboxylase, mitochondrial (MCCCrm), EC 6.4.1.4
   3-Methylbut-2-enoyl-CoA + ATP C10H12N5O13P3 + Bicarbonate => 3-Methylglutaconyl-CoA + ADP C10H12N5O10P2 + H+ + Phosphate  (mitochondria)
   Genes: TCDM_00642

6. 3-hydroxyisobutyryl-CoA hydrolase (HIBHrm)
   H2O + S 3 Hydroxyisobutyryl CoA C25H38N7O18P3S => 3-Hydroxy-2-methylpropanoate + Coenzyme A + 2 H+  (mitochondria)
   Genes: TCDM_02731

7. Methylglutaconyl-CoA hydratase (MGCH), EC 4.2.1.18
   3-Methylglutaconyl-CoA + H2O <=> Hydroxymethylglutaryl CoA  (cytosol)

Genes: TCDM_04889, TCDM_08701, TCDM_03721, TCDM_04186, TCDM_08009, TCDM_00642, TCDM_02731, TCDM_07278